Candidate Homo sapiens genes, from OCR of the figure and alias matching: STAT3, GATA3, CXCR5
Candidate Mus musculus genes, from OCR of the figure and alias matching: Stat3, Gata3, Cxcr5

Caption: (A) DC-derived IL-6 induces STAT3 activation in Tfh cells, causing down-regulation of GATA3 expression and the production of IL-4. This results in the lack of B cell helper activity to drive IgE production. (B) In the absence of IL-6 signaling from DCs, GATA3 is expressed, resulting in the development of IL-4-secreting Tfh-2 cells that promote IgE production.
Paper: Editorial: Masters of fate: the APC cytokine milieu as a key regulator of distinct Tfh cell subsets. Kelly M. Cox, et al. J Leukoc Biol. 2017 Jan;101(1):1-3. PMC6728077, F1
Pathway figure: DCs modulate Tfh-2 responses through the IL-6/STAT3 signaling pathway
